A biosynthetic gene cluster
Organism: Streptomyces sp. SNA15896 (NCBI taxon 497689)
Biosynthetic class: NRPS, Type I
Locus: AB375771.1
Annotation: completeness unknown, quality questionable.

Genes, in cluster order
BAI63266.1 (744 aa, + strand): putative oxidoreductase. predicted role: biosynthetic, additional
BAI63267.1 (1097 aa, - strand): hypothetical protein
BAI63268.1 (66 aa, + strand): putative integral membrane protein
BAI63269.1 (332 aa, - strand): putative 2-nitropropane dioxygenase
BAI63270.1 (459 aa, - strand): hypothetical protein
BAI63271.1 (138 aa, - strand): hypothetical protein
BAI63272.1 (353 aa, + strand): hypothetical protein
swb1 (BAI63273.1; 415 aa, - strand): putative kynurenine aminotransferase. predicted role: biosynthetic, additional; domain order Aminotran_1_2
swb2 (BAI63274.1; 251 aa, - strand): putative oxidoreductase. predicted role: biosynthetic, additional; domain order PKS_KR
swb3 (BAI63275.1; 260 aa, - strand): putative transcription regulator. predicted role: regulatory
swb4 (BAI63276.1; 329 aa, + strand): putative ABC transporter. predicted role: transport
swb5 (BAI63277.1; 276 aa, + strand): putative ABC transporter. predicted role: transport
swb6 (BAI63278.1; 389 aa, - strand): putative aminotransferase. predicted role: biosynthetic, additional; domain order Aminotran_1_2
swb7 (BAI63279.1; 478 aa, - strand): hypothetical protein. predicted role: biosynthetic, additional; domains PF04055
swb8 (BAI63280.1; 228 aa, + strand): putative SAM-dependent methyltransferase. predicted role: biosynthetic, additional
swb9 (BAI63281.1; 679 aa, + strand): putative Mg-protoporphyrin IX monooxidative cyclase. predicted role: other
swb10 (BAI63282.1; 231 aa, + strand): putative tryptophan 2,3-dioxygenase
swb11 (BAI63283.1; 582 aa, - strand): putative non-ribosomal peptide synthetase. predicted role: biosynthetic; domain order AMP-binding - PCP
swb12 (BAI63284.1; 528 aa, - strand): putative peptide arylation enzyme. predicted role: biosynthetic, additional; domain order AMP-binding
swb13 (BAI63285.1; 456 aa, - strand): putative cytochrome P450. predicted role: biosynthetic, additional; domains p450
swb14 (BAI63286.1; 248 aa, + strand): putative thioesterase. predicted role: biosynthetic, additional; domain order Thioesterase
swb15 (BAI63287.1; 792 aa, - strand): UvrA-like protein. predicted role: transport
swb16 (BAI63288.1; 2587 aa, + strand): putative non-ribosomal peptide synthetase. predicted role: biosynthetic; domain order Condensation_Starter - AMP-binding - PCP - Epimerization - TIGR01720 - Cglyc - AMP-binding - PCP
swb17 (BAI63289.1; 3157 aa, + strand): putative non-ribosomal peptide synthetase. predicted role: biosynthetic; domain order Condensation_LCL - AMP-binding - nMT - PCP - Condensation_LCL - AMP-binding - nMT - PCP - Thioesterase
swb18 (BAI63290.1; 70 aa, + strand): MbtH-like protein. predicted role: biosynthetic, additional
swb19 (BAI63291.1; 170 aa, + strand): putative OmpR-family regulator
swb20 (BAI63292.1; 312 aa, - strand): putative oxidoreductase. predicted role: biosynthetic, additional; domains Pyr_redox_2, DAO
BAI63293.1 (477 aa, - strand): hypothetical protein

Assembly line
Modules named Unk have no recorded position, so they may be out of order or listed twice.
Module Unk01 on swb11 (NRPS type1): adenylation selecting tryptophan [Structure-based inference; Homology; Heterologous expression]
Module Unk02 on swb12 (NRPS type1): adenylation selecting 3-hydroxyquinaldic acid [Structure-based inference; Homology; Heterologous expression]
Module Unk03 on swb16 (NRPS type1): adenylation selecting serine [Structure-based inference; Homology; Heterologous expression]
Module Unk04 on swb16 (NRPS type1): adenylation selecting alanine [Structure-based inference; Homology; Heterologous expression]
Module Unk05 on swb17 (NRPS type1): adenylation selecting cysteine [Structure-based inference; Homology; Heterologous expression]
Module Unk06 on swb17 (NRPS type1): adenylation selecting norcoronamic acid [Structure-based inference; Homology; Heterologous expression]

References: PMID 19514719

This cluster makes SW-163C, UK-63598, SW-163E, SW-163F and 1 more (MIBiG BGC0000434).

Compounds
SW-163C: C52H60N10O14S2, 1112.3732 Da; SMILES CC1CC11N(C)C(=O)C2CSSCC(N(C)C(=O)C(C)NC(=O)C(COC1=O)NC(=O)C1=NC3=C(C=CC=C3)C=C1O)C(=O)N(C)C1(CC1C)C(=O)OCC(NC(=O)C1=NC3=C(C=CC=C3)C=C1O)C(=O)NC(C)C(=O)N2C; bioactivity: antibacterial, cytotoxic; database ids npatlas:NPA012323, pubchem:6857738
UK-63598: C53H62N10O14S2, 1126.3888 Da; SMILES [H][C@]12CS[C@@H](SC)[C@]([H])(N(C)C(=O)[C@H](C)NC(=O)[C@@H](COC(=O)[C@@]3(C[C@@H]3C)N(C)C1=O)NC(=O)C1=C(O)C=C3C=CC=CC3=N1)C(=O)N(C)[C@]1(C[C@@H]1C)C(=O)OC[C@@H](NC(=O)C1=C(O)C=C3C=CC=CC3=N1)C(=O)N[C@@H](C)C(=O)N2C; bioactivity: antibacterial, cytotoxic; database ids npatlas:NPA010384
SW-163E: C54H64N10O14S2, 1140.4045 Da; SMILES CCSC1SCC2N(C)C(=O)C(C)NC(=O)C(COC(=O)C3(CC3C)N(C)C(=O)C1N(C)C(=O)C(C)NC(=O)C(COC(=O)C1(CC1C)N(C)C2=O)NC(=O)C1=C(O)C=C2C=CC=CC2=N1)NC(=O)C1=NC2=CC=CC=C2C=C1O; bioactivity: antibacterial, cytotoxic; database ids npatlas:NPA016133, pubchem:6857739
SW-163F: C55H66N10O14S2, 1154.4201 Da; SMILES [H][C@]12CS[C@H](SC(C)C)[C@]([H])(N(C)C(=O)[C@H](C)NC(=O)[C@@H](COC(=O)[C@@]3(C[C@@H]3C)N(C)C1=O)NC(=O)C1=C(O)C=C3C=CC=CC3=N1)C(=O)N(C)[C@]1(C[C@@H]1C)C(=O)OC[C@@H](NC(=O)C1=C(O)C=C3C=CC=CC3=N1)C(=O)N[C@@H](C)C(=O)N2C; bioactivity: antibacterial, cytotoxic; database ids npatlas:NPA013657
SW-163G: C56H68N10O14S2, 1168.4358 Da; SMILES CCC(C)S[C@@H]1[C@H]2C(=O)N([C@]3(C[C@@H]3C)C(=O)OC[C@H](C(=O)N[C@H](C(=O)N([C@@H](CS1)C(=O)N([C@]4(C[C@@H]4C)C(=O)OC[C@H](C(=O)N[C@H](C(=O)N2C)C)NC(=O)C5=NC6=CC=CC=C6C=C5O)C)C)C)NC(=O)C7=NC8=CC=CC=C8C=C7O)C; bioactivity: antibacterial, cytotoxic; database ids pubchem:101478663